Signed pathway graph from BioCarta. Organism: Homo sapiens.

RASGRF1 activates or gives rise to (+) CDC2
DNA damage activates or gives rise to (+) ATM
ATM activates or gives rise to (+) CHEK1
MYT1 activates or gives rise to (+) CDC2
WEE1 activates or gives rise to (+) CDC2
CDC25/14-3-3 is a complex of CHEK1, RASGRF1, YWHAH

Genes (6): ATM, CHEK1, MYT1, RASGRF1, WEE1, YWHAH

Pathway: cdc25 and chk1 regulatory pathway in response to dna damage